One subsystem of iEcE24377_1341, a genome-scale metabolic model of Escherichia coli O139:H28 str. E24377A: 8 reactions and 4 genes.

- R1 glucosyl inner core oligosaccharide lipid A with laurate + UDPglucose => R1 glucosyl glucosyl inner core oligosaccharide lipid A with laurate + H+ + UDP in the cytosol. Glucosyltransferase I LPS R1 core synthesis, encoded by EcE24377A_4126.
- R1 glucosyl glucosyl glucosyl inner core oligosaccharide lipid A with laurate + UDPgalactose => R1 galactosyl glucosyl glucosyl glucosyl inner core oligosaccharide lipid A with laurate + H+ + UDP in the cytosol. Galactosyltransferase I  LPS R1 core synthesis, encoded by rfaJ.
- R1 galactosyl glucosyl glucosyl glucosyl inner core oligosaccharide lipid A with laurate + UDPgalactose => Core oligosaccharide lipid A with laurate + H+ + UDP in the cytosol. Galactosyltransferase II  LPS R1 core synthesis, encoded by waaW.
- ATP + Heptosyl phospho heptosyl heptosyl kdo2 lipidA with laurate => ADP + H+ + R1 inner core oligosaccharide lipid A E coli with laurate in the cytosol. LPS heptose kinase II  LPS core synthesis, encoded by rfaY.
- ATP + Heptosyl-phospho-heptosyl-heptosyl-kdo2-lipidA => ADP + H+ + R1 inner core oligosaccharide lipid A E coli in the cytosol. LPS heptose kinase II  LPS core synthesis, encoded by rfaY.
- R1 glucosyl inner core oligosaccharide lipid A + UDPglucose => R1 glucosyl glucosyl inner core oligosaccharide lipid A + H+ + UDP in the cytosol. Glucosyltransferase I LPS R1 core synthesis, encoded by EcE24377A_4126.
- R1 glucosyl glucosyl glucosyl inner core oligosaccharide lipid A + UDPgalactose => R1 galactosyl glucosyl glucosyl glucosyl inner core oligosaccharide lipid A + H+ + UDP in the cytosol. Galactosyltransferase I  LPS R1 core synthesis, encoded by rfaJ.
- R1 galactosyl glucosyl glucosyl glucosyl inner core oligosaccharide lipid A + UDPgalactose => Core oligosaccharide lipid A + H+ + UDP in the cytosol. Galactosyltransferase II  LPS R1 core synthesis, encoded by waaW.

Subsystem: Lipopolysaccharide Biosynthesis,  Recycling